Organism: Mus musculus
Source: PhosphoSitePlus regulatory sites

Modified sites with a known effect (6):
- K241 ubiquitylation: EALARLDkHLERKAW | function: protein degradation; intracellular localization | PMID 23452856
- K347 ubiquitylation: RNPEALAkWAEGKTG | domain FAD_binding_7 | function: protein degradation; intracellular localization | PMID 23452856
- K474 ubiquitylation: NAPESVQkAAKCIIG | domain FAD_binding_7 | function: protein degradation; intracellular localization | PMID 23452856
- K503 ubiquitylation: RLNIERMkQIYQQLS | domain FAD_binding_7 | function: protein degradation; intracellular localization | PMID 23452856
- S553 phosphorylation: TGPRALSsGPASPKR | function: protein degradation | note: required for the circadian time-keeping mechanism | PMID 15980066; 20123978
- S557 phosphorylation: ALSSGPAsPKRKLEA | function: protein degradation; intracellular localization; phosphorylation | process: transcription, induced | note: stimulates phosphorylation of S553; S557 is required for normal expression of a subset of the clock genes;  cellular distribution of PER2; required for the circadian time-keeping mechanism | PMID 15980066; 20123978; 25288642

Protein: Cry2 (cryptochrome circadian regulator 2)
Protein type: DNA-binding; Lyase
UniProt: Q9R194
